Organism: Escherichia coli (strain UTI89 / UPEC)

Sub-pathway: malonyl-CoA from acetyl-CoA
Step 1 of 1: Acetyl-coenzyme A carboxylase carboxyl transferase subunit alpha, gene accA (UTI89_C0200), UniProt Q1RG04, EC 2.1.3.15
  N(6)-carboxybiotinyl-L-lysyl-[protein] + acetyl-CoA = N(6)-biotinyl-L-lysyl-[protein] + malonyl-CoA [RHEA:54728]
  Location: Cytoplasm
  Evidence for the pathway: by sequence model
Step 1 of 1: Acetyl-coenzyme A carboxylase carboxyl transferase subunit beta, gene accD (UTI89_C2601), UniProt Q1R996, EC 2.1.3.15
  N(6)-carboxybiotinyl-L-lysyl-[protein] + acetyl-CoA = N(6)-biotinyl-L-lysyl-[protein] + malonyl-CoA [RHEA:54728]
  Cofactors: Zn(2+)
  Location: Cytoplasm
  Evidence for the pathway: by sequence model

Pathway: malonyl-CoA biosynthesis (lipid metabolism) in Escherichia coli (strain UTI89 / UPEC).
